Pathway figure: JNK signaling pathway
Paper: The JNK Signaling Pathway in Renal Fibrosis. Keren Grynberg, et al. Front Physiol. 2017;8:829. PMC5660697, F1
Candidate Homo sapiens genes, from OCR of the figure and alias matching: TH, HMGB1, ATF2, SMAD3

Caption: Schematic diagram of the JNK signaling pathway. Inflammatory cytokines, danger-associated molecules pattern ligands (alarmins), and pro-fibrotic growth factors can induce activation of members of the mitogen-activated protein kinase kinase kinase (MAP3K) family. Other factors such as reactive oxygen species (ROS) and osmotic stress can also lead to MAP3K activation. Individual members of the MAP3K and MAP2K families plus JNK are held in close proximity by the scaffold protein (JNK-interacting protein-1) which facilitates a rapid series of phosphorylation reactions leading to phosphorylation of the activation site of JNK. The activated JNK then dissociates from this complex and can promote mitochondria-dependent apoptosis through B cell lymphoma (Bcl-2) and Bcl-2 associated x-protein (Bax). Active JNK can promote transcription of genes involved in the inflammatory and fibrotic responses through phosphorylation of c-Jun [to promote activator protein-1 (AP-1) function], SMAD3 and ATF2. JNK activation can promote cell death, inflammation and fibrosis.
